Variant: First generation TKI-resistant ABL1 mutation
KEGG variant 25v2, Homo sapiens
Type: 
Gene: ABL1  ABL proto-oncogene 1, non-receptor tyrosine kinase

## Variations
mutation T315I; ClinVar: 12624; dbSNP: rs121913456; COSM: 12614 12560
mutation Y253H; ClinVar: 12627; dbSNP: rs121913461; COSM: 12576
mutation E255K; ClinVar: 12626; dbSNP: rs387906517; COSM: 12573
mutation E255V; ClinVar: 12625; dbSNP: rs387906516; COSM: 12574

## Networks
ERK signaling (nt06210)
PI3K signaling (nt06214)
JAK-STAT signaling (nt06219)
Chronic myeloid leukemia (nt06276)
BCR-ABL fusion kinase to RAS-ERK signaling pathway (N00002)
BCR-ABL fusion kinase to PI3K signaling pathway (N00048)
BCR-ABL fusion kinase to Jak-STAT signaling pathway (N00055)
Second/third-generation tyrosine kinase inhibitor to BCR-ABL fusion (N10002)

## Drugs that target it
Bosutinib (DG00718): D09728<JP/US>
Dasatinib (DG00714): D06414<JP/US>
Nilotinib (DG00716): D06413<JP/US>
Olverembatinib: D12175
Ponatinib (DG00722): D09951<JP/US>

## References
O'Hare T et al. Bcr-Abl kinase domain mutations, drug resistance, and the road to a cure for chronic myeloid leukemia. Blood 110:2242-9 (2007) doi:10.1182/blood-2007-03-066936
